CLDN2 (claudin 2)
Homo sapiens, PhosphoSitePlus regulatory sites

Protein type: Cytoskeletal; Membrane protein, integral; Membrane protein, multi-pass
UniProt: P57739

Modified sites with a known effect (2):
- S208 phosphorylation: QPLATRSsPRPGQPP | function: intracellular localization | note: decreased nuclear and increased cytoplasmic localization | PMID 24907662
- Y224 phosphorylation: VKSEFNSySLTGYV_ | function: molecular association, regulation | protein binding: ZO1 (disrupted) | note: disruption of barrier function | PMID 26023235
